A KEGG ortholog group

Reactions catalysed:
Sarcosine + H2O + Oxygen <=> Glycine + Formaldehyde + Hydrogen peroxide (R00610)
Sarcosine + Tetrahydrofolate + Oxygen <=> Glycine + 5,10-Methylenetetrahydrofolate + Hydrogen peroxide (R12967)

Pathways:
Glycine, serine and threonine metabolism (map00260)
Metabolic pathways (map01100)

Modules:
Betaine degradation, bacteria, betaine => pyruvate (M00975)

Functional classification:
Enzymes > 1. Oxidoreductases > 1.5  Acting on the CH-NH group of donors > 1.5.3  With oxygen as acceptor > 1.5.3.1  sarcosine oxidase (formaldehyde-forming)
Enzymes > 1. Oxidoreductases > 1.5  Acting on the CH-NH group of donors > 1.5.3  With oxygen as acceptor > 1.5.3.24  sarcosine oxidase (5,10-methylenetetrahydrofolate-forming)

This ortholog is sarcosine oxidase, subunit gamma.
KEGG ortholog K00305
Symbol: soxG
EC: 1.5.3.24, 1.5.3.1

Genes in model organisms:
Pseudomonas aeruginosa PAO1: soxG

Cross-references:
COG: COG4583
GO: 0008115

References:
Chlumsky LJ et al. Sequence analysis of sarcosine oxidase and nearby genes reveals homologies with key enzymes of folate one-carbon metabolism. J Biol Chem 270:18252-9 (1995) PMID:7543100
Eschenbrenner M et al. Organization of the multiple coenzymes and subunits and role of the covalent flavin link in the complex heterotetrameric sarcosine oxidase. Biochemistry 40:5352-67 (2001) doi:10.1021/bi010101p
